Transport systems of one family in the Transporter Classification Database (Auxiliary transport proteins).

Connexin-interacting protein of 75 KDa (CIP75) or Ubiquitin-4 (UBIN4; UBQLN4; C1 orf6) of 601 aas (Kopanic et al. 2015).
  Example: CIP75 of Homo sapiens [Animals]
  Protein: UBQLN4 (Q9NRR5) - Ubiquilin-4 - Homo sapiens (Human) - 1 TMS - Nucleus

Ubiquitin-1-like isoform X2 of 523 aas
  Example: Ubiquitin-like isoform X2 of Bombyx mori (Silk moth) [Animals]
  Protein: H9IWC0 - Uncharacterized protein - Bombyx mori (Silk moth)

Ubiquitin-like protein of 306 aas
  Example: Ubiquitin-like protein of Sclerotinia sclerotiorum (White mold) (Whetzelinia sclerotiorum) [Fungi]
  Protein: A7EK13 - Ubiquitin-like protein - Sclerotinia sclerotiorum (strain ATCC 18683 / 1980 / Ss-1) (White mold)

Ubiquitin-like protein of 317 aas
  Example: Ubiquitin-like protein of Leishmania mexicana [Euglenozoa]
  Protein: LMXM_36_0540 (E9ASH3) - Putative ubiquitin-like protein - Leishmania mexicana (strain MHOM/GT/2001/U1103)

Deubiquitinylation-prevention protein, Dph1, of 431 aas
  Example: Dph1 of Neurospora crassa [Fungi]
  Protein: NCU03028 (Q7SGY8) - Deubiquitination-protection protein dph1 - Neurospora crassa (strain ATCC 24698 / 74-OR23-1A / CBS 708.71 / DSM 1257 / FGSC 987)

Ubiquitin-like protein of 386 aas
  Example: Ubiquitin-like protein of Glarea lozoyensis [Fungi]
  Protein: S3DAG4 - Ubiquitin-like protein - Glarea lozoyensis (strain ATCC 20868 / MF5171)

Ubiquitin of 197 aas
  Example: Ubiquitin of Griffithsia japonica (Red alga) [Algae]
  Protein: Q7XZ04 - Ubiquitin - Griffithsia japonica (Red alga)

E3 ubiquitin-protein ligase, parkin (PRKN), of 465 aas and 0 - 1 TMSs. Parkin regulates neuronal CaV1.3 channel functional expression (Grimaldo et al. 2022). It is a target of mutations in parkinson's disease. Silibinin alleviates ferroptosis of rat islet β cell INS-1 induced by treatment with palmitic acid and high glucose through enhancing PINK1/parkin-mediated mitophagy (Du et al. 2023).
  Example: Parkin of Homo sapiens
  Protein: PRKN (O60260) - E3 ubiquitin-protein ligase parkin - Homo sapiens (Human) - Cytoplasm

Together, these records describe The Ubiquitin-related Protein Degradation (UPD) Family (TC 8.A.52).